Butorphanol
Simiiformes sp., Comparative Toxicogenomics Database, MeSH D002077

Butorphanol affects the activity of protein:
- OPRD1, OPRK1, OPRM1 (PMID 17909753)
